Enterobacterial common antigen biosynthesis in Photorhabdus laumondii subsp. laumondii (strain DSM 15139 / CIP 105565 / TT01) (Photorhabdus luminescens subsp. laumondii)

Class: Bacterial outer membrane biogenesis

Member: TDP-N-acetylfucosamine:lipid II N-acetylfucosaminyltransferase, gene wecF (plu4653), UniProt Q7MYM4, EC 2.4.1.325
  beta-D-ManNAcA-(1->4)-alpha-D-GlcNAc-di-trans,octa-cis-undecaprenyl diphosphate + dTDP-4-acetamido-4,6-dideoxy-alpha-D-galactose = alpha-D-FucNAc4-(1->4)-beta-D-ManNAcA-(1->4)-D-GlcNAc-undecaprenyl diphosphate + dTDP + H(+) [RHEA:28759]
  Location: Cell inner membrane; Peripheral membrane protein
  Function: Catalyzes the synthesis of Und-PP-GlcNAc-ManNAcA-Fuc4NAc (Lipid III), the third lipid-linked intermediate involved in ECA synthesis.
  Evidence for the pathway: by sequence model
Member: UDP-N-acetyl-D-mannosaminuronic acid transferase, gene wecG (plu4651), UniProt Q7MYM6, EC 2.4.1.180
  UDP-N-acetyl-alpha-D-mannosaminouronate + N-acetyl-alpha-D-glucosaminyl-di-trans,octa-cis-undecaprenyl diphosphate = beta-D-ManNAcA-(1->4)-alpha-D-GlcNAc-di-trans,octa-cis-undecaprenyl diphosphate + UDP + H(+) [RHEA:28366]
  Evidence for the pathway: by sequence model
Member: Probable ECA polymerase, gene wzyE (plu4652), UniProt Q7MYM5
  Location: Cell inner membrane; Multi-pass membrane protein
  Function: Probably involved in the polymerization of enterobacterial common antigen (ECA) trisaccharide repeat units.
  Evidence for the pathway: by sequence model
